Relations of Homo sapiens MASTL in Comparative Toxicogenomics Database, through Pathway Commons
Gene-to-gene relations here were derived automatically, often by joining two papers through a shared chemical. They need not mean that one gene acts on the other.

MASTL has its expression controlled by INS [PMID 28628672].
MASTL has its state changed by OGA.
MASTL is affected by 17beta-estradiol [PMID 16474171, 19167446, 25210133]; 2,3,7,8-tetrachlorodibenzodioxine [PMID 20106945, 21632981, 34747641]; 3-isobutyl-1-methyl-7H-xanthine [PMID 28628672]; 4,4'-sulfonyldiphenol [PMID 28628672]; Arsenic [PMID 21291286, 25304211]; Dasatinib [PMID 20579391]; Enterolactone [PMID 19167446]; FR900359 [PMID 37730182]; Resveratrol [PMID 19167446]; aflatoxin B1 [PMID 20106945, 22100608, 23630614, 25378103, 27153756]; azathioprine [PMID 22623647]; benzo[a]pyrene diol epoxide I [PMID 20382639]; bisphenol A [PMID 16474171, 25181051, 28628672, 29275510, 32145629, 34947998]; caffeine [PMID 35688186]; cannabidiol [PMID 27918106]; cisplatin [PMID 27594783]; copper(II) sulfate [PMID 19549813]; coumarin [PMID 35688186]; coumestrol [PMID 19167446]; cyclosporin A [PMID 20106945, 21632981, 25562108, 27989131]; dexamethasone [PMID 28628672]; doxorubicin [PMID 29803840]; enzyme inhibitor [PMID 23301498]; genistein [PMID 16474171]; indometacin [PMID 28628672].
MASTL is affected by methylarsonous acid [PMID 24625837]; paracetamol [PMID 22230336]; polychlorobiphenyl [PMID 16474171]; quercetin [PMID 21632981]; quinolin-8-ol [PMID 21632981]; rotenone [PMID 28374803, 29955902]; sunitinib [PMID 31533062]; thapsigargin [PMID 22378314]; troglitazone [PMID 19140230]; valproic acid [PMID 23179753, 27188386].